Possible Homo sapiens genes, matched automatically to the figure's text: GPI, GALM, GAPDH, HADH

Caption: Maturational changes in fatty acid and carbohydrate metabolism gene expression. Transcripts differentially expressed between nurse and forager fat bodies (false discovery rate, FDR<0.05) were mapped to metabolic pathways based on the union of direct annotations from the Kyoto Encyclopedia of Genes and Genomes (KEGG) and the KEGG annotations for Drosophila orthologs of honey bee genes. Pathway diagrams are modified from portions of KEGG maps for glycolysis/gluconeogenesis (00010), starch and sucrose metabolism (00500), and fatty acid metabolism (00071).
Paper: Mechanisms of stable lipid loss in a social insect. Seth A. Ament, et al. J Exp Biol. 2011 Nov 15;214(22):3808-3821. PMC3202514, F1
Pathway figure: Maturational changes in fatty acid and carbohydrate metabolism gene expression
